Organism: Pseudomonas aeruginosa PAO1
Location: Cytoplasmic
General function: DNA integration
Specific function: nucleic acid binding

Gene Ontology
Function: nucleic acid binding
Process: DNA integration

Protein: conserved hypothetical protein (PA0987)